Receptor: Insrr
Organism: Mus musculus
Protein name: Insulin receptor-related protein

Ligands in cell-cell communication lists:
- Bdnf (Neurotrophic factor BDNF precursor form): listed by CellTalkDB; PMID 10616905